Cacodylic Acid (part 2 of 5)
Mus musculus, Comparative Toxicogenomics Database, MeSH D002101

- [sodium arsenate co-treated with sodium arsenite co-treated with monomethylarsonic acid co-treated with Cacodylic Acid] results in increased expression of COLQ mRNA (PMID 34876320)
- [sodium arsenate co-treated with sodium arsenite co-treated with monomethylarsonic acid co-treated with Cacodylic Acid] results in increased expression of CORO1A mRNA (PMID 34876320)
- [sodium arsenate co-treated with sodium arsenite co-treated with monomethylarsonic acid co-treated with Cacodylic Acid] results in increased expression of COTL1 mRNA (PMID 34876320)
- [sodium arsenate co-treated with sodium arsenite co-treated with monomethylarsonic acid co-treated with Cacodylic Acid] results in decreased expression of CPSF4L mRNA (PMID 34876320)
- [sodium arsenate co-treated with sodium arsenite co-treated with monomethylarsonic acid co-treated with Cacodylic Acid] results in increased expression of CPXM1 mRNA (PMID 34876320)
- [sodium arsenate co-treated with sodium arsenite co-treated with monomethylarsonic acid co-treated with Cacodylic Acid] results in increased expression of CR2 mRNA (PMID 34876320)
- [sodium arsenate co-treated with sodium arsenite co-treated with monomethylarsonic acid co-treated with Cacodylic Acid] results in increased expression of CRPPA mRNA (PMID 34876320)
- [sodium arsenate co-treated with sodium arsenite co-treated with monomethylarsonic acid co-treated with Cacodylic Acid] results in increased expression of CRTAM mRNA (PMID 34876320)
- [sodium arsenate co-treated with sodium arsenite co-treated with monomethylarsonic acid co-treated with Cacodylic Acid] results in decreased expression of CRY1 mRNA (PMID 34876320)
- [sodium arsenate co-treated with sodium arsenite co-treated with monomethylarsonic acid co-treated with Cacodylic Acid] results in increased expression of CSRNP2 mRNA (PMID 34876320)
- [sodium arsenate co-treated with sodium arsenite co-treated with monomethylarsonic acid co-treated with Cacodylic Acid] results in increased expression of CTNNA3 mRNA (PMID 34876320)
- [sodium arsenate co-treated with sodium arsenite co-treated with monomethylarsonic acid co-treated with Cacodylic Acid] results in increased expression of CXCL10 mRNA (PMID 34876320)
- [sodium arsenate co-treated with sodium arsenite co-treated with monomethylarsonic acid co-treated with Cacodylic Acid] results in increased expression of CXCL9 mRNA (PMID 34876320)
- [sodium arsenate co-treated with sodium arsenite co-treated with monomethylarsonic acid co-treated with Cacodylic Acid] results in increased expression of CYBB mRNA (PMID 34876320)
- [sodium arsenate co-treated with sodium arsenite co-treated with monomethylarsonic acid co-treated with Cacodylic Acid] results in decreased expression of CYP1A1 mRNA (PMID 34876320)
- [sodium arsenate co-treated with sodium arsenite co-treated with monomethylarsonic acid co-treated with Cacodylic Acid] results in increased expression of CYP4F18 mRNA (PMID 34876320)
- OGG1 protein inhibits the reaction [Cacodylic Acid results in increased expression of CYP7B1 mRNA] (PMID 17441966)
- [sodium arsenate co-treated with sodium arsenite co-treated with monomethylarsonic acid co-treated with Cacodylic Acid] results in increased expression of DAB1 mRNA (PMID 34876320)
- [sodium arsenate co-treated with sodium arsenite co-treated with monomethylarsonic acid co-treated with Cacodylic Acid] results in increased expression of DBP mRNA (PMID 34876320)
- [sodium arsenate co-treated with sodium arsenite co-treated with monomethylarsonic acid co-treated with Cacodylic Acid] results in increased expression of DCLK3 mRNA (PMID 34876320)
- [sodium arsenate co-treated with sodium arsenite co-treated with monomethylarsonic acid co-treated with Cacodylic Acid] results in increased expression of DEF6 mRNA (PMID 34876320)
- [sodium arsenate co-treated with sodium arsenite co-treated with monomethylarsonic acid co-treated with Cacodylic Acid] results in decreased expression of DEFA21 mRNA (PMID 34876320)
- [sodium arsenate co-treated with sodium arsenite co-treated with monomethylarsonic acid co-treated with Cacodylic Acid] results in decreased expression of DEFA22 mRNA (PMID 34876320)
- [sodium arsenate co-treated with sodium arsenite co-treated with monomethylarsonic acid co-treated with Cacodylic Acid] results in decreased expression of DEFA29 mRNA (PMID 34876320)
- [sodium arsenate co-treated with sodium arsenite co-treated with monomethylarsonic acid co-treated with Cacodylic Acid] results in decreased expression of DEFA34 mRNA (PMID 34876320)
- [sodium arsenate co-treated with sodium arsenite co-treated with monomethylarsonic acid co-treated with Cacodylic Acid] results in decreased expression of DEFA36 mRNA (PMID 34876320)
- [sodium arsenate co-treated with sodium arsenite co-treated with monomethylarsonic acid co-treated with Cacodylic Acid] results in decreased expression of DEFA40 mRNA (PMID 34876320)
- [sodium arsenate co-treated with sodium arsenite co-treated with monomethylarsonic acid co-treated with Cacodylic Acid] results in decreased expression of DEFA41 mRNA (PMID 34876320)
- [sodium arsenate co-treated with sodium arsenite co-treated with monomethylarsonic acid co-treated with Cacodylic Acid] results in decreased expression of DEFA42 mRNA (PMID 34876320)
- [sodium arsenate co-treated with sodium arsenite co-treated with monomethylarsonic acid co-treated with Cacodylic Acid] results in increased expression of DHCR7 mRNA (PMID 34876320)
- [sodium arsenate co-treated with sodium arsenite co-treated with monomethylarsonic acid co-treated with Cacodylic Acid] results in decreased expression of DHRS9 mRNA (PMID 34876320)
- [sodium arsenate co-treated with sodium arsenite co-treated with monomethylarsonic acid co-treated with Cacodylic Acid] results in increased expression of DIRAS2 mRNA (PMID 34876320)
- [sodium arsenate co-treated with sodium arsenite co-treated with monomethylarsonic acid co-treated with Cacodylic Acid] results in increased expression of DLX1AS mRNA (PMID 34876320)
- [sodium arsenate co-treated with sodium arsenite co-treated with monomethylarsonic acid co-treated with Cacodylic Acid] results in decreased expression of DNAH10 mRNA (PMID 34876320)
- [sodium arsenate co-treated with sodium arsenite co-treated with monomethylarsonic acid co-treated with Cacodylic Acid] results in decreased expression of DNAI4 mRNA (PMID 34876320)
- [sodium arsenate co-treated with sodium arsenite co-treated with monomethylarsonic acid co-treated with Cacodylic Acid] results in increased expression of DNAJB13 mRNA (PMID 34876320)
- [sodium arsenate co-treated with sodium arsenite co-treated with monomethylarsonic acid co-treated with Cacodylic Acid] results in increased expression of DNAJB3 mRNA (PMID 34876320)
- [sodium arsenate co-treated with sodium arsenite co-treated with monomethylarsonic acid co-treated with Cacodylic Acid] results in decreased expression of DNASE1L2 mRNA (PMID 34876320)
- [sodium arsenate co-treated with sodium arsenite co-treated with monomethylarsonic acid co-treated with Cacodylic Acid] results in increased expression of DNASE1L3 mRNA (PMID 34876320)
- [sodium arsenate co-treated with sodium arsenite co-treated with monomethylarsonic acid co-treated with Cacodylic Acid] results in decreased expression of DNM3OS mRNA (PMID 34876320)
- [sodium arsenate co-treated with sodium arsenite co-treated with monomethylarsonic acid co-treated with Cacodylic Acid] results in increased expression of DOCK10 mRNA (PMID 34876320)
- [sodium arsenate co-treated with sodium arsenite co-treated with monomethylarsonic acid co-treated with Cacodylic Acid] results in increased expression of DOCK2 mRNA (PMID 34876320)
- [sodium arsenate co-treated with sodium arsenite co-treated with monomethylarsonic acid co-treated with Cacodylic Acid] results in increased expression of DOK3 mRNA (PMID 34876320)
- [sodium arsenate co-treated with sodium arsenite co-treated with monomethylarsonic acid co-treated with Cacodylic Acid] results in decreased expression of DRD3 mRNA (PMID 34876320)
- [sodium arsenate co-treated with sodium arsenite co-treated with monomethylarsonic acid co-treated with Cacodylic Acid] results in decreased expression of DUOX2 mRNA (PMID 34876320)
- [sodium arsenate co-treated with sodium arsenite co-treated with monomethylarsonic acid co-treated with Cacodylic Acid] results in decreased expression of DUOXA1 mRNA (PMID 34876320)
- [sodium arsenate co-treated with sodium arsenite co-treated with monomethylarsonic acid co-treated with Cacodylic Acid] results in decreased expression of DUOXA2 mRNA (PMID 34876320)
- [sodium arsenate co-treated with sodium arsenite co-treated with monomethylarsonic acid co-treated with Cacodylic Acid] results in decreased expression of DUSP1 mRNA (PMID 34876320)
- [sodium arsenate co-treated with sodium arsenite co-treated with monomethylarsonic acid co-treated with Cacodylic Acid] results in increased expression of DUSP2 mRNA (PMID 34876320)
- [sodium arsenate co-treated with sodium arsenite co-treated with monomethylarsonic acid co-treated with Cacodylic Acid] results in decreased expression of DUSP6 mRNA (PMID 34876320)
- [sodium arsenate co-treated with sodium arsenite co-treated with monomethylarsonic acid co-treated with Cacodylic Acid] results in increased expression of EAF2 mRNA (PMID 34876320)
- [sodium arsenate co-treated with sodium arsenite co-treated with monomethylarsonic acid co-treated with Cacodylic Acid] results in increased expression of EAR2 mRNA (PMID 34876320)
- [sodium arsenate co-treated with sodium arsenite co-treated with monomethylarsonic acid co-treated with Cacodylic Acid] results in increased expression of EDN1 mRNA (PMID 34876320)
- [sodium arsenate co-treated with sodium arsenite co-treated with monomethylarsonic acid co-treated with Cacodylic Acid] results in increased expression of EEF2-PS2 mRNA (PMID 34876320)
- [sodium arsenate co-treated with sodium arsenite co-treated with monomethylarsonic acid co-treated with Cacodylic Acid] results in increased expression of EFNA3 mRNA (PMID 34876320)
- [sodium arsenate co-treated with sodium arsenite co-treated with monomethylarsonic acid co-treated with Cacodylic Acid] results in increased expression of EGR3 mRNA (PMID 34876320)
- [sodium arsenate co-treated with sodium arsenite co-treated with monomethylarsonic acid co-treated with Cacodylic Acid] results in increased expression of ELFN2 mRNA (PMID 34876320)
- [sodium arsenate co-treated with sodium arsenite co-treated with monomethylarsonic acid co-treated with Cacodylic Acid] results in increased expression of ENDOU mRNA (PMID 34876320)
- [sodium arsenate co-treated with sodium arsenite co-treated with monomethylarsonic acid co-treated with Cacodylic Acid] results in decreased expression of EOMES mRNA (PMID 34876320)
- [sodium arsenate co-treated with sodium arsenite co-treated with monomethylarsonic acid co-treated with Cacodylic Acid] results in increased expression of EPM2A mRNA (PMID 34876320)
- [sodium arsenate co-treated with sodium arsenite co-treated with monomethylarsonic acid co-treated with Cacodylic Acid] results in decreased expression of EREG mRNA (PMID 34876320)
- [sodium arsenate co-treated with sodium arsenite co-treated with monomethylarsonic acid co-treated with Cacodylic Acid] results in decreased expression of ETNK2 mRNA (PMID 34876320)
- [sodium arsenate co-treated with sodium arsenite co-treated with monomethylarsonic acid co-treated with Cacodylic Acid] results in increased expression of ETS1 mRNA (PMID 34876320)
- [sodium arsenate co-treated with sodium arsenite co-treated with monomethylarsonic acid co-treated with Cacodylic Acid] results in decreased expression of EXPH5 mRNA (PMID 34876320)
- [sodium arsenate co-treated with sodium arsenite co-treated with monomethylarsonic acid co-treated with Cacodylic Acid] results in increased expression of FABP1 mRNA (PMID 34876320)
- [sodium arsenate co-treated with sodium arsenite co-treated with monomethylarsonic acid co-treated with Cacodylic Acid] results in increased expression of FABP3 mRNA (PMID 34876320)
- [sodium arsenate co-treated with sodium arsenite co-treated with monomethylarsonic acid co-treated with Cacodylic Acid] results in decreased expression of FAM151A mRNA (PMID 34876320)
- [sodium arsenate co-treated with sodium arsenite co-treated with monomethylarsonic acid co-treated with Cacodylic Acid] results in decreased expression of FAM161B mRNA (PMID 34876320)
- [sodium arsenate co-treated with sodium arsenite co-treated with monomethylarsonic acid co-treated with Cacodylic Acid] results in increased expression of FAM169B mRNA (PMID 34876320)
- [sodium arsenate co-treated with sodium arsenite co-treated with monomethylarsonic acid co-treated with Cacodylic Acid] results in increased expression of FAM89A mRNA (PMID 34876320)
- [sodium arsenate co-treated with sodium arsenite co-treated with monomethylarsonic acid co-treated with Cacodylic Acid] results in increased expression of FBP1 mRNA (PMID 34876320)
- [sodium arsenate co-treated with sodium arsenite co-treated with monomethylarsonic acid co-treated with Cacodylic Acid] results in decreased expression of FBXL22 mRNA (PMID 34876320)
- [sodium arsenate co-treated with sodium arsenite co-treated with monomethylarsonic acid co-treated with Cacodylic Acid] results in decreased expression of FBXO24 mRNA (PMID 34876320)
- [sodium arsenate co-treated with sodium arsenite co-treated with monomethylarsonic acid co-treated with Cacodylic Acid] results in increased expression of FCER2A mRNA (PMID 34876320)
- [sodium arsenate co-treated with sodium arsenite co-treated with monomethylarsonic acid co-treated with Cacodylic Acid] results in increased expression of FCRL1 mRNA (PMID 34876320)
- [sodium arsenate co-treated with sodium arsenite co-treated with monomethylarsonic acid co-treated with Cacodylic Acid] results in increased expression of FCRLA mRNA (PMID 34876320)
- [sodium arsenate co-treated with sodium arsenite co-treated with monomethylarsonic acid co-treated with Cacodylic Acid] results in increased expression of FDFT1 mRNA (PMID 34876320)
- [sodium arsenate co-treated with sodium arsenite co-treated with monomethylarsonic acid co-treated with Cacodylic Acid] results in increased expression of FDPS mRNA (PMID 34876320)
- [sodium arsenate co-treated with sodium arsenite co-treated with monomethylarsonic acid co-treated with Cacodylic Acid] results in decreased expression of FER1L5 mRNA (PMID 34876320)
- [sodium arsenate co-treated with sodium arsenite co-treated with monomethylarsonic acid co-treated with Cacodylic Acid] results in increased expression of FFAR1 mRNA (PMID 34876320)
- [sodium arsenate co-treated with sodium arsenite co-treated with monomethylarsonic acid co-treated with Cacodylic Acid] results in decreased expression of FGF11 mRNA (PMID 34876320)
- [sodium arsenate co-treated with sodium arsenite co-treated with monomethylarsonic acid co-treated with Cacodylic Acid] results in increased expression of FGFBP3 mRNA (PMID 34876320)
- [sodium arsenate co-treated with sodium arsenite co-treated with monomethylarsonic acid co-treated with Cacodylic Acid] results in increased expression of FGR mRNA (PMID 34876320)
- [sodium arsenate co-treated with sodium arsenite co-treated with monomethylarsonic acid co-treated with Cacodylic Acid] results in increased expression of FLACC1 mRNA (PMID 34876320)
- [sodium arsenate co-treated with sodium arsenite co-treated with monomethylarsonic acid co-treated with Cacodylic Acid] results in increased expression of FLI1 mRNA (PMID 34876320)
- [sodium arsenate co-treated with sodium arsenite co-treated with monomethylarsonic acid co-treated with Cacodylic Acid] results in increased expression of FLNC mRNA (PMID 34876320)
- [sodium arsenate co-treated with sodium arsenite co-treated with monomethylarsonic acid co-treated with Cacodylic Acid] results in increased expression of FLT3 mRNA (PMID 34876320)
- [sodium arsenate co-treated with sodium arsenite co-treated with monomethylarsonic acid co-treated with Cacodylic Acid] results in increased expression of FNDC10 mRNA (PMID 34876320)
- [sodium arsenate co-treated with sodium arsenite co-treated with monomethylarsonic acid co-treated with Cacodylic Acid] results in decreased expression of FOS mRNA (PMID 34876320)
- [sodium arsenate co-treated with sodium arsenite co-treated with monomethylarsonic acid co-treated with Cacodylic Acid] results in decreased expression of FPR1 mRNA (PMID 34876320)
- [sodium arsenate co-treated with sodium arsenite co-treated with monomethylarsonic acid co-treated with Cacodylic Acid] results in increased expression of FSCN1 mRNA (PMID 34876320)
- [sodium arsenate co-treated with sodium arsenite co-treated with monomethylarsonic acid co-treated with Cacodylic Acid] results in decreased expression of FUT1 mRNA (PMID 34876320)
- [sodium arsenate co-treated with sodium arsenite co-treated with monomethylarsonic acid co-treated with Cacodylic Acid] results in decreased expression of GADD45A mRNA (PMID 34876320)
- [sodium arsenate co-treated with sodium arsenite co-treated with monomethylarsonic acid co-treated with Cacodylic Acid] results in increased expression of GBP4 mRNA (PMID 34876320)
- [sodium arsenate co-treated with sodium arsenite co-treated with monomethylarsonic acid co-treated with Cacodylic Acid] results in increased expression of GBP9 mRNA (PMID 34876320)
- [sodium arsenate co-treated with sodium arsenite co-treated with monomethylarsonic acid co-treated with Cacodylic Acid] results in decreased expression of GCH1 mRNA (PMID 34876320)
- [sodium arsenate co-treated with sodium arsenite co-treated with monomethylarsonic acid co-treated with Cacodylic Acid] results in increased expression of GCSAM mRNA (PMID 34876320)
- [sodium arsenate co-treated with sodium arsenite co-treated with monomethylarsonic acid co-treated with Cacodylic Acid] results in increased expression of GDF15 mRNA (PMID 34876320)
- [sodium arsenate co-treated with sodium arsenite co-treated with monomethylarsonic acid co-treated with Cacodylic Acid] results in increased expression of GIMAP5 mRNA (PMID 34876320)
- [sodium arsenate co-treated with sodium arsenite co-treated with monomethylarsonic acid co-treated with Cacodylic Acid] results in increased expression of GIMAP6 mRNA (PMID 34876320)
- [sodium arsenate co-treated with sodium arsenite co-treated with monomethylarsonic acid co-treated with Cacodylic Acid] results in increased expression of GIMAP8 mRNA (PMID 34876320)
- [sodium arsenate co-treated with sodium arsenite co-treated with monomethylarsonic acid co-treated with Cacodylic Acid] results in increased expression of GLI1 mRNA (PMID 34876320)
- [sodium arsenate co-treated with sodium arsenite co-treated with monomethylarsonic acid co-treated with Cacodylic Acid] results in decreased expression of GLRB mRNA (PMID 34876320)
- [sodium arsenate co-treated with sodium arsenite co-treated with monomethylarsonic acid co-treated with Cacodylic Acid] results in increased expression of GNA15 mRNA (PMID 34876320)
- [sodium arsenate co-treated with sodium arsenite co-treated with monomethylarsonic acid co-treated with Cacodylic Acid] results in increased expression of GNAT1 mRNA (PMID 34876320)
- [sodium arsenate co-treated with sodium arsenite co-treated with monomethylarsonic acid co-treated with Cacodylic Acid] results in increased expression of GPR132 mRNA (PMID 34876320)
- [sodium arsenate co-treated with sodium arsenite co-treated with monomethylarsonic acid co-treated with Cacodylic Acid] results in increased expression of GPR157 mRNA (PMID 34876320)
- [sodium arsenate co-treated with sodium arsenite co-treated with monomethylarsonic acid co-treated with Cacodylic Acid] results in decreased expression of GPR17 mRNA (PMID 34876320)
- [sodium arsenate co-treated with sodium arsenite co-treated with monomethylarsonic acid co-treated with Cacodylic Acid] results in increased expression of GPR174 mRNA (PMID 34876320)
- [sodium arsenate co-treated with sodium arsenite co-treated with monomethylarsonic acid co-treated with Cacodylic Acid] results in increased expression of GPR179 mRNA (PMID 34876320)
- [sodium arsenate co-treated with sodium arsenite co-treated with monomethylarsonic acid co-treated with Cacodylic Acid] results in increased expression of GPR18 mRNA (PMID 34876320)
- [sodium arsenate co-treated with sodium arsenite co-treated with monomethylarsonic acid co-treated with Cacodylic Acid] results in increased expression of GPR183 mRNA (PMID 34876320)
- [sodium arsenate co-treated with sodium arsenite co-treated with monomethylarsonic acid co-treated with Cacodylic Acid] results in increased expression of GPR34 mRNA (PMID 34876320)
- [sodium arsenate co-treated with sodium arsenite co-treated with monomethylarsonic acid co-treated with Cacodylic Acid] results in decreased expression of GPX7 mRNA (PMID 34876320)
- [sodium arsenate co-treated with sodium arsenite co-treated with monomethylarsonic acid co-treated with Cacodylic Acid] results in increased expression of GRAMD2A mRNA (PMID 34876320)
- [sodium arsenate co-treated with sodium arsenite co-treated with monomethylarsonic acid co-treated with Cacodylic Acid] results in increased expression of GRAP mRNA (PMID 34876320)
- [sodium arsenate co-treated with sodium arsenite co-treated with monomethylarsonic acid co-treated with Cacodylic Acid] results in decreased expression of GUCA1B mRNA (PMID 34876320)
- [sodium arsenate co-treated with sodium arsenite co-treated with monomethylarsonic acid co-treated with Cacodylic Acid] results in increased expression of GZMK mRNA (PMID 34876320)
- [sodium arsenate co-treated with sodium arsenite co-treated with monomethylarsonic acid co-treated with Cacodylic Acid] results in increased expression of H2-DMB2 mRNA (PMID 34876320)
- [sodium arsenate co-treated with sodium arsenite co-treated with monomethylarsonic acid co-treated with Cacodylic Acid] results in increased expression of H2-EB2 mRNA (PMID 34876320)
- [sodium arsenate co-treated with sodium arsenite co-treated with monomethylarsonic acid co-treated with Cacodylic Acid] results in increased expression of H2-M2 mRNA (PMID 34876320)
- [sodium arsenate co-treated with sodium arsenite co-treated with monomethylarsonic acid co-treated with Cacodylic Acid] results in increased expression of H2-OA mRNA (PMID 34876320)
- [sodium arsenate co-treated with sodium arsenite co-treated with monomethylarsonic acid co-treated with Cacodylic Acid] results in increased expression of H2-OB mRNA (PMID 34876320)
- [sodium arsenate co-treated with sodium arsenite co-treated with monomethylarsonic acid co-treated with Cacodylic Acid] results in decreased expression of H2-Q3 mRNA (PMID 34876320)
- [sodium arsenate co-treated with sodium arsenite co-treated with monomethylarsonic acid co-treated with Cacodylic Acid] results in decreased expression of H4C14 mRNA (PMID 34876320)
- [sodium arsenate co-treated with sodium arsenite co-treated with monomethylarsonic acid co-treated with Cacodylic Acid] results in increased expression of HAAO mRNA (PMID 34876320)
- [sodium arsenate co-treated with sodium arsenite co-treated with monomethylarsonic acid co-treated with Cacodylic Acid] results in increased expression of HCLS1 mRNA (PMID 34876320)
- [sodium arsenate co-treated with sodium arsenite co-treated with monomethylarsonic acid co-treated with Cacodylic Acid] results in increased expression of HCN2 mRNA (PMID 34876320)
- [sodium arsenate co-treated with sodium arsenite co-treated with monomethylarsonic acid co-treated with Cacodylic Acid] results in increased expression of HDC mRNA (PMID 34876320)
- [sodium arsenate co-treated with sodium arsenite co-treated with monomethylarsonic acid co-treated with Cacodylic Acid] results in increased expression of HHAT mRNA (PMID 34876320)
- [sodium arsenate co-treated with sodium arsenite co-treated with monomethylarsonic acid co-treated with Cacodylic Acid] results in increased expression of HHEX mRNA (PMID 34876320)
- [sodium arsenate co-treated with sodium arsenite co-treated with monomethylarsonic acid co-treated with Cacodylic Acid] results in decreased expression of HK2 mRNA (PMID 34876320)
- [sodium arsenate co-treated with sodium arsenite co-treated with monomethylarsonic acid co-treated with Cacodylic Acid] results in increased expression of HMGB1-PS8 mRNA (PMID 34876320)
- [sodium arsenate co-treated with sodium arsenite co-treated with monomethylarsonic acid co-treated with Cacodylic Acid] results in increased expression of HMGCS1 mRNA (PMID 34876320)
- [sodium arsenate co-treated with sodium arsenite co-treated with monomethylarsonic acid co-treated with Cacodylic Acid] results in increased expression of HMGCS2 mRNA (PMID 34876320)
- [sodium arsenate co-treated with sodium arsenite co-treated with monomethylarsonic acid co-treated with Cacodylic Acid] results in decreased expression of HNF1AOS1 mRNA (PMID 34876320)
- [sodium arsenate co-treated with sodium arsenite co-treated with monomethylarsonic acid co-treated with Cacodylic Acid] results in increased expression of HOGA1 mRNA (PMID 34876320)
- [sodium arsenate co-treated with sodium arsenite co-treated with monomethylarsonic acid co-treated with Cacodylic Acid] results in increased expression of HOXD3OS1 mRNA (PMID 34876320)
- [sodium arsenate co-treated with sodium arsenite co-treated with monomethylarsonic acid co-treated with Cacodylic Acid] results in decreased expression of HPCA mRNA (PMID 34876320)
- [sodium arsenate co-treated with sodium arsenite co-treated with monomethylarsonic acid co-treated with Cacodylic Acid] results in decreased expression of HS3ST3B1 mRNA (PMID 34876320)
- [sodium arsenate co-treated with sodium arsenite co-treated with monomethylarsonic acid co-treated with Cacodylic Acid] results in increased expression of HSF2BP mRNA (PMID 34876320)
